EC 3.2.1.45: glucosylceramidase (BRENDA) (part 4 of 7)
Reaction: a D-glucosyl-N-acylsphingosine + H2O = D-glucose + a ceramide

Scherpenzeel, M.; van den Berg, R.; Donker-Koopman, W.; Liskamp, R.; Aerts, J.; Overkleeft, H.; Pieters, R. Nanomolar affinity, iminosugar-based chemical probes for specific labeling of lysosomal glucocerebrosidase (2010), Bioorg. Med. Chem., 18, 267-273.
Organisms: Homo sapiens
Natural substrates and products: glucosylceramide + H2O -> beta-D-glucose + ceramide
Substrates and products: 4-methylumbelliferyl-beta-D-glucoside + H2O -> 4-methylumbelliferone + beta-D-glucose
Inhibitors (-): 1-deoxynojirimycin; 4-[4-(cyanomethoxy)phenyl]-4-oxo-N-{3-[(2R,3R,4R,5S)-3,4,5-trihydroxy-2-(hydroxymethyl)piperidin-1-yl]propyl}butanamide; N-{3-[4-(cyanomethoxy)benzoyl]benzoyl}propylamido-1-deoxynojirimycin
IC50: 0.00002 mM for N-{3-[4-(cyanomethoxy)benzoyl]benzoyl}propylamido-1-deoxynojirimycin (non-lysosomal GBA2); 0.000075 mM for 4-[4-(cyanomethoxy)phenyl]-4-oxo-N-{3-[(2R,3R,4R,5S)-3,4,5-trihydroxy-2-(hydroxymethyl)piperidin-1-yl]propyl}butanamide (non-lysosomal GBA2); 0.00035 mM for N-{3-[4-(cyanomethoxy)benzoyl]benzoyl}propylamido-1-deoxynojirimycin (lysosomal GBA); 0.00165 mM for 4-[4-(cyanomethoxy)phenyl]-4-oxo-N-{3-[(2R,3R,4R,5S)-3,4,5-trihydroxy-2-(hydroxymethyl)piperidin-1-yl]propyl}butanamide (lysosomal GBA); 0.0288 mM for 1-deoxynojirimycin (non-lysosomal GBA2); 0.506 mM for 1-deoxynojirimycin (lysosomal GBA)
Localisation: lysosome (GBA)
Source tissue: placenta (non-lysosomal GBA2)
Names used: Ceredase (commercial preparation); Cerezyme (commercial preparation); GBA (lysosomal glucocerebrosidase); GBA2 (non-lysosomal glucoceramidase); glucocerebrosidase

Sanchez-Olle, G.; Duque, J.; Egido-Gabas, M.; Casas, J.; Lluch, M.; Chabas, A.; Grinberg, D.; Vilageliu, L. Promising results of the chaperone effect caused by imino sugars and aminocyclitol derivatives on mutant glucocerebrosidases causing Gaucher disease (2009), Blood Cells Mol. Dis., 42, 159-166.
Organisms: Homo sapiens
Natural substrates and products: glucosylceramide + H2O -> beta-D-glucose + ceramide
Substrates and products: 4-methylumbelliferyl-beta-D-glucoside + H2O -> 4-methylumbelliferone + beta-D-glucose
Activators (+): N-(n-butyl)deoxynojirimycin (other names are miglustat and Zavesca, about 20% increase of wild type enzyme activity at 0.0025 and 0.005 mM); N-(n-nonyl) deoxynojirimycin (1.3-1.4fold increase in activity is observed for the wild type enzyme at 0.02 mM)
Source tissue: fibroblast
Variants: D409H (the mutant shows about 17% activity compared to the wild type enzyme); E326K (the mutant shows about 30% activity compared to the wild type enzyme); G202R (the mutant shows about 25% activity compared to the wild type enzyme); G377S (the mutant shows about 25% activity compared to the wild type enzyme); H255Q (the mutant shows about 75% activity compared to the wild type enzyme); H255Q/D409H (the mutant shows about 20% activity compared to the wild type enzyme); I402T (the mutant shows about 19% activity compared to the wild type enzyme); L444P (the mutant shows about 3% activity compared to the wild type enzyme); N188S (the mutant shows about 55% activity compared to the wild type enzyme); N188S/E326K (the mutant shows about 10% activity compared to the wild type enzyme); N370S (the mutant shows about 7% activity compared to the wild type enzyme)
Cloning: expressed in COS-7 cells
Names used: GBA; glucocerebrosidase

Neumann, J.; Bras, J.; Deas, E.; OSullivan, S.S.; Parkkinen, L.; Lachmann, R.H.; Li, A.; Holton, J.; Guerreiro, R.; Paudel, R.; Segarane, B.; Singleton, A.; Lees, A.; Hardy, J.; Houlden, H.; Revesz, T.; Wood, N.W. Glucocerebrosidase mutations in clinical and pathologically proven Parkinsons disease (2009), Brain, 132, 1783-1794.
Organisms: Homo sapiens
Natural substrates and products: glucosylceramide + H2O -> beta-D-glucose + ceramide
Variants: D419A (the mutation is associated with Parkinsons disease); D448H (the mutation is associated with Parkinsons disease); D482N (the mutation is associated with Parkinsons disease); G232E (the mutation is associated with Parkinsons disease); K46E (the mutation is associated with Parkinsons disease); N409S (the mutation is associated with Parkinsons disease); R170C (the mutation is associated with Parkinsons disease); R296Q (the mutation is associated with Parkinsons disease); R502C (the mutation is associated with Parkinsons disease); V497L (the mutation is associated with Parkinsons disease)
Application: medicine (GBA mutations represent a significant risk factor for the development of Parkinsons disease)
Names used: GBA

Aureli, M.; Masilamani, A.P.; Illuzzi, G.; Loberto, N.; Scandroglio, F.; Prinetti, A.; Chigorno, V.; Sonnino, S. Activity of plasma membrane beta-galactosidase and beta-glucosidase (2009), FEBS Lett., 583, 2469-2473.
Organisms: Homo sapiens
Protein: GBA2 (Q9HCG7)
Substrates and products: glucosylceramide + H2O -> beta-D-glucose + ceramide
Inhibitors (-): conduritol B epoxide; Triton X-100
Localisation: plasma membrane (GBA2 is in part associated with the outer layer of plasma membranes)
Source tissue: fibroblast
Names used: GBA2

Brumshtein, B.; Salinas, P.; Peterson, B.; Chan, V.; Silman, I.; Sussman, J.L.; Savickas, P.J.; Robinson, G.S.; Futerman, A.H. Characterization of gene-activated human acid-beta-glucosidase: Crystal structure, glycan composition, and internalization into macrophages (2010), Glycobiology, 20, 24-32.
Organisms: Homo sapiens
Protein: GBA1 (P04062)
Substrates and products: glucosylceramide + H2O -> beta-D-glucose + ceramide
KM: 0.015 mM for glucosylceramide (imiglucerase, in 50 mM sodium citrate, pH 6.0 with 0.75 mg/ml bovine serum albumin, at 37°C); 0.019 mM for glucosylceramide (velaglucerase alfa, in 50 mM sodium citrate, pH 6.0 with 0.75 mg/ml bovine serum albumin, at 37°C)
kcat: 31.67 s-1 for glucosylceramide (imiglucerase alfa, in 50 mM sodium citrate, pH 6.0 with 0.75 mg/ml bovine serum albumin, at 37°C); 35 s-1 for glucosylceramide (velaglucerase alfa, in 50 mM sodium citrate, pH 6.0 with 0.75 mg/ml bovine serum albumin, at 37°C)
Crystal structure: velaglucerase alfa, micro-batch crystallization under oil, using 1 M (NH4)2SO4/0.1 M HEPES, pH 7.0, containing 0.5% (w/v) PEG8000
Cloning: expressed in Chinese hamster ovary cells and in transgenic carrot cells
Names used: acid-beta-glucocerebrosidase; acid-beta-glucosidase; Cerezyme (commercial preparation); gene-activated human GlcCerase (commercial preparation); GlcCerase; Imiglucerase; velaglucerase alfa (commercial preparation)

Blanz, J.; Groth, J.; Zachos, C.; Wehling, C.; Saftig, P.; Schwake, M. Disease-causing mutations within the lysosomal integral membrane protein type 2 (LIMP-2) reveal the nature of binding to its ligand beta-glucocerebrosidase (2010), Hum. Mol. Genet., 19, 563-572.
Organisms: Homo sapiens
Natural substrates and products: glucosylceramide + H2O -> beta-D-glucose + ceramide
Localisation: lysosome (LIMP-2 is the receptor for the mannose-6-phosphate independent transport of beta-glucocerebrosidase to the lysosome)
Source tissue: fibroblast
Names used: beta-GC; beta-glucocerebrosidase

Blech-Hermoni, Y.; Ziegler, S.; Hruska, K.; Stubblefield, B.; LaMarca, M.; Portnoy, M.; Green, E.; Sidransky, E. In silico and functional studies of the regulation of the glucocerebrosidase gene (2010), Mol. Genet. Metab., 99, 275-282.
Organisms: Bos taurus, Canis lupus familiaris, Homo sapiens
Function: malfunction (Gaucher disease is caused by the dysfunction of glucocerebrosidase) [Homo sapiens, Bos taurus, Canis lupus familiaris]
Cloning: expressed in COS-7 cells [Homo sapiens, Bos taurus, Canis lupus familiaris]
Names used: GBA [Homo sapiens, Bos taurus, Canis lupus familiaris]; glucocerebrosidase [Homo sapiens, Bos taurus, Canis lupus familiaris]

Aviezer, D.; Brill-Almon, E.; Shaaltiel, Y.; Hashmueli, S.; Bartfeld, D.; Mizrachi, S.; Liberman, Y.; Freeman, A.; Zimran, A.; Galun, E. A plant-derived recombinant human glucocerebrosidase enzyme--a preclinical and phase I investigation (2009), PLoS ONE, 4, e4792.
Organisms: Homo sapiens
Function: malfunction (Gaucher disease is a progressive lysosomal storage disorder caused by the deficiency of glucocerebrosidase leading to the dysfunction in multiple organ systems)
Names used: GCD; glucocerebrosidase

Wang, F.; Chou, A.; Segatori, L. Lacidipine remodels protein folding and Ca2+ homeostasis in Gauchers disease fibroblasts: A mechanism to rescue mutant glucocerebrosidase (2011), Chem. Biol., 18, 766-776.
Organisms: Homo sapiens
Variants: L444P (lacidipine is found to rescue the activity of glucocerebrosidase variants carrying the two most common mutations, L444P and N370S, in Gaucher disease patient-derived fibroblasts. Treatment of patient-derived fibroblasts with lacidipine leads to rescue of folding, lysosomal trafficking, and activity of mutated glucocerebrosidase variants); N370S (lacidipine is found to rescue the activity of glucocerebrosidase variants carrying the two most common mutations, L444P and N370S, in Gaucher disease patient-derived fibroblasts. Treatment of patient-derived fibroblasts with lacidipine leads to rescue of folding, lysosomal trafficking, and activity of mutated glucocerebrosidase variants)
Names used: glucocerebrosidase

Legini, E.; Orsini, J.J.; Hung, C.; Martin, M.; Showers, A.; Scarpa, M.; Zhang, X.K.; Keutzer, J.; Muehl, A.; Bodamer, O.A. Analysis of glucocerebrosidase activity in dry blood spots using tandem mass spectrometry (2011), Clin. Chim. Acta, 412, 343-346.
Organisms: Homo sapiens
Substrates and products: D-glucosyl-beta-(1-1')-N-dodecanoyl-D-erythro-sphingosine + H2O -> D-glucose + N-dodecanoyl-D-erythro-sphingosine (product and internal standard are quantified using tandem mass spectrometry)
Source tissue: blood
Temperature optimum: 37 °C (assay at)
Application: biotechnology (the measurement of ABG activities in dry blood spots using a tandem mass spectrometry is suitable for high-throughput analysis of at-risk individuals and potentially for newborn screening for Gaucher disease)
Names used: ABG; beta-glucosidase

Trapero, A.; Alfonso, I.; Butters, T.D.; Llebaria, A. Polyhydroxylated bicyclic isoureas and guanidines are potent glucocerebrosidase inhibitors and nanomolar enzyme activity enhancers in Gaucher cells (2011), J. Am. Chem. Soc., 133, 5474-5484.
Organisms: Homo sapiens
Substrates and products: 4-methylumbelliferyl-beta-D-glucopyranoside + H2O -> methylumbelliferone + beta-D-glucose
Activators (+): (3aR,4S,5R,6R,7S,7aS)-2-(3-phenylpropylimino)-octahydro-1H-benzo[d]imidazole-4,5,6,7-tetraol (Gcase activity increase: 1.9fold and 1.4fold in N370S and L44P, respectively, lymphoblasts from Gaucher patients); (3aR,4S,5R,6R,7S,7aS)-2-(nonylimino)-octahydro-1H-benzo[d]imidazole-4,5,6,7-tetraol (Gcase activity increase: 1.8fold and 1.4fold in N370S and L44P, respectively, lymphoblasts from Gaucher patients); (3aR,4S,5R,6S,7R,7aR)-2-(nonylimino)-octahydrobenzo[d]oxazole-4,5,6,7-tetraol (Gcase activity increase: 1.8fold and 1.4fold in N370S and L44P, respectively, lymphoblasts from Gaucher patients); (3aR,4S,5R,6S,7R,7aS)-2-(nonylimino)-octahydrobenzo[d]oxazole-4,5,6,7-tetraol (Gcase activity increase: 1.7fold and 1.3fold in N370S and L44P, respectively, lymphoblasts from Gaucher patients); (3aRS,4SR,5RS,6SR,7RS,7aRS)- 2-(nonylimino)-octahydrobenzo[d]oxazole-4,5,6,7-tetraol (Gcase activity increase: 1.7fold in N370S lymphoblasts from Gaucher patients); (3aS,4S,5R,6S,7R,7aR)-2-(nonylimino)-octahydrobenzo[d]oxazole-4,5,6,7-tetraol (Gcase activity increase: 1.4fold and 1.1fold in N370S and L44P, respectively, lymphoblasts from Gaucher patients); (3aS,4S,5R,6S,7R,7aS)-2-(nonylimino)-octahydrobenzo[d]oxazole-4,5,6,7-tetraol (Gcase activity increase: 2.1fold and 1.5fold in N370S and L44P, respectively, lymphoblasts from Gaucher patients); (3aSR,4SR,5RS,6SR,7RS,7aSR)-2-(nonylimino)-octahydrobenzo[d]oxazole-4,5,6,7-tetraol (Gcase activity increase: 1.7fold in N370S lymphoblasts from Gaucher patients); N-nonyl-deoxynojirimycin (Gcase activity increase: 1.9fold in N370S lymphoblasts from Gaucher patients)
Inhibitors (-): (3aR,4S,5R,6R,7S,7aS)-2-(3-phenylpropylimino)-octahydro-1H-benzo[d]imidazole-4,5,6,7-tetraol; (3aR,4S,5R,6R,7S,7aS)-2-(nonylimino)-octahydro-1H-benzo[d]imidazole-4,5,6,7-tetraol; (3aR,4S,5R,6S,7R,7aR)-2-(nonylimino)-octahydrobenzo[d]oxazole-4,5,6,7-tetraol; (3aR,4S,5R,6S,7R,7aR)-3-nonyl-2-(nonylimino)-octahydrobenzo[d]oxazole-4,5,6,7-tetraol; (3aR,4S,5R,6S,7R,7aS)-2-(nonylimino)-octahydrobenzo[d]oxazole-4,5,6,7-tetraol; (3aR,4S,5R,6S,7R,7aS)-3-nonyl-2-(nonylimino)-octahydrobenzo[d]oxazole-4,5,6,7-tetraol; (3aR,4S,5S,6S,7R,7aR)-4-(benzyloxy)-2-(nonylimino)-octahydrobenzo[d]oxazole-5,6,7-triol; (3aR,4S,5S,6S,7R,7aR)-4-(benzyloxy)-3-nonyl-2-(nonylimino)-octahydrobenzo[d]oxazole-5,6,7-triol; (3aRS,4SR,5RS,6SR,7RS,7aRS)- 2-(hexylimino)-octahydrobenzo[d]oxazole-4,5,6,7-tetraol; (3aRS,4SR,5RS,6SR,7RS,7aRS)- 2-(nonylimino)-octahydrobenzo[d]oxazole-4,5,6,7-tetraol; (3aRS,4SR,5RS,6SR,7RS,7aRS)- 2-(octylimino)-octahydrobenzo[d]oxazole-4,5,6,7-tetraol; (3aRS,4SR,5RS,6SR,7RS,7aSR)-2-(nonylimino)-octahydrobenzo[d]oxazole-4,5,6,7-tetraol; (3aRS,4SR,5SR,6SR,7RS,7aRS)-4-(benzyloxy)-2-(hexylimino)-octahydrobenzo[d]oxazole-5,6,7-triol; (3aRS,4SR,5SR,6SR,7RS,7aRS)-4-(benzyloxy)-2-(nonylimino)-octahydrobenzo[d]oxazole-5,6,7-triol; (3aRS,4SR,5SR,6SR,7RS,7aRS)-4-(benzyloxy)-2-(octylimino)-octahydrobenzo[d]oxazole-5,6,7-triol; (3aS,4S,5R,6S,7R,7aR)-2-(nonylimino)-octahydrobenzo[d]oxazole-4,5,6,7-tetraol; (3aS,4S,5R,6S,7R,7aR)-3-nonyl-2-(nonylimino)-octahydrobenzo[d]oxazole-4,5,6,7-tetraol; (3aS,4S,5R,6S,7R,7aS)-2-(nonylimino)-octahydrobenzo[d]oxazole-4,5,6,7-tetraol; (3aS,4S,5R,6S,7R,7aS)-3-nonyl-2-(nonylimino)-octahydrobenzo[d]oxazole-4,5,6,7-tetraol; (3aS,4S,5S,6S,7R,7aS)-4-(benzyloxy)-2-(nonylimino)-octahydrobenzo[d]oxazole-5,6,7-triol; (3aSR,4SR,5RS,6SR,7RS,7aRS)-2-(hexylimino)-octahydrobenzo[d]oxazole-4,5,6,7-tetraol; (3aSR,4SR,5RS,6SR,7RS,7aRS)-2-(nonylimino)-octahydrobenzo[d]oxazole-4,5,6,7-tetraol; (3aSR,4SR,5RS,6SR,7RS,7aRS)-2-(octylimino)-octahydrobenzo[d]oxazole-4,5,6,7-tetraol; (3aSR,4SR,5RS,6SR,7RS,7aSR)-2-(hexylimino)-octahydrobenzo[d]oxazole-4,5,6,7-tetraol; (3aSR,4SR,5RS,6SR,7RS,7aSR)-2-(nonylimino)-octahydrobenzo[d]oxazole-4,5,6,7-tetraol; (3aSR,4SR,5RS,6SR,7RS,7aSR)-2-(octylimino)-octahydrobenzo[d]oxazole-4,5,6,7-tetraol; (3aSR,4SR,5SR,6SR,7RS,7aSR)-4-(benzyloxy)-2-(hexylimino)-octahydrobenzo[d]oxazole-5,6,7-triol; (3aSR,4SR,5SR,6SR,7RS,7aSR)-4-(benzyloxy)-2-(nonylimino)-octahydrobenzo[d]oxazole-5,6,7-triol; (3aSR,4SR,5SR,6SR,7RS,7aSR)-4-(benzyloxy)-2-(octylimino)-octahydrobenzo[d]oxazole-5,6,7-triol; N-nonyl-deoxynojirimycin
Ki: 0.000002 mM for (3aSR,4SR,5RS,6SR,7RS,7aSR)-2-(nonylimino)-octahydrobenzo[d]oxazole-4,5,6,7-tetraol (pH 5.2, 37°C); 0.000002 mM for (3aS,4S,5R,6S,7R,7aS)-2-(nonylimino)-octahydrobenzo[d]oxazole-4,5,6,7-tetraol (pH 5.2, 37°C); 0.000003 mM for (3aR,4S,5R,6R,7S,7aS)-2-(nonylimino)-octahydro-1H-benzo[d]imidazole-4,5,6,7-tetraol (pH 5.2, 37°C); 0.000007 mM for (3aSR,4SR,5RS,6SR,7RS,7aSR)-2-(octylimino)-octahydrobenzo[d]oxazole-4,5,6,7-tetraol (pH 5.2, 37°C); 0.00001 mM for (3aR,4S,5R,6R,7S,7aS)-2-(3-phenylpropylimino)-octahydro-1H-benzo[d]imidazole-4,5,6,7-tetraol (pH 5.2, 37°C); 0.00004 mM for (3aS,4S,5R,6S,7R,7aR)-2-(nonylimino)-octahydrobenzo[d]oxazole-4,5,6,7-tetraol (pH 5.2, 37°C); 0.00004 mM for (3aSR,4SR,5RS,6SR,7RS,7aSR)-2-(hexylimino)-octahydrobenzo[d]oxazole-4,5,6,7-tetraol (pH 5.2, 37°C); 0.00007 mM for (3aSR,4SR,5RS,6SR,7RS,7aRS)-2-(nonylimino)-octahydrobenzo[d]oxazole-4,5,6,7-tetraol (pH 5.2, 37°C); 0.00013 mM for (3aSR,4SR,5SR,6SR,7RS,7aSR)-4-(benzyloxy)-2-(octylimino)-octahydrobenzo[d]oxazole-5,6,7-triol (pH 5.2, 37°C); 0.00018 mM for (3aS,4S,5S,6S,7R,7aS)-4-(benzyloxy)-2-(nonylimino)-octahydrobenzo[d]oxazole-5,6,7-triol (pH 5.2, 37°C); 0.00023 mM for (3aSR,4SR,5RS,6SR,7RS,7aRS)-2-(octylimino)-octahydrobenzo[d]oxazole-4,5,6,7-tetraol (pH 5.2, 37°C); 0.0003 mM for N-nonyl-deoxynojirimycin (pH 5.2, 37°C); 0.00044 mM for (3aRS,4SR,5RS,6SR,7RS,7aRS)- 2-(nonylimino)-octahydrobenzo[d]oxazole-4,5,6,7-tetraol (pH 5.2, 37°C); 0.00047 mM for (3aSR,4SR,5SR,6SR,7RS,7aSR)-4-(benzyloxy)-2-(nonylimino)-octahydrobenzo[d]oxazole-5,6,7-triol (pH 5.2, 37°C); 0.00053 mM for (3aRS,4SR,5SR,6SR,7RS,7aRS)-4-(benzyloxy)-2-(nonylimino)-octahydrobenzo[d]oxazole-5,6,7-triol (pH 5.2, 37°C); 0.0013 mM for (3aSR,4SR,5SR,6SR,7RS,7aSR)-4-(benzyloxy)-2-(hexylimino)-octahydrobenzo[d]oxazole-5,6,7-triol (pH 5.2, 37°C); 0.0015 mM for (3aR,4S,5R,6S,7R,7aS)-2-(nonylimino)-octahydrobenzo[d]oxazole-4,5,6,7-tetraol (pH 5.2, 37°C); 0.0017 mM for (3aRS,4SR,5RS,6SR,7RS,7aRS)- 2-(octylimino)-octahydrobenzo[d]oxazole-4,5,6,7-tetraol (pH 5.2, 37°C); 0.0018 mM for (3aR,4S,5R,6S,7R,7aR)-2-(nonylimino)-octahydrobenzo[d]oxazole-4,5,6,7-tetraol (pH 5.2, 37°C); 0.0024 mM for (3aRS,4SR,5RS,6SR,7RS,7aSR)-2-(nonylimino)-octahydrobenzo[d]oxazole-4,5,6,7-tetraol (pH 5.2, 37°C); 0.0028 mM for (3aS,4S,5R,6S,7R,7aS)-3-nonyl-2-(nonylimino)-octahydrobenzo[d]oxazole-4,5,6,7-tetraol (pH 5.2, 37°C); 0.0034 mM for (3aSR,4SR,5RS,6SR,7RS,7aRS)-2-(hexylimino)-octahydrobenzo[d]oxazole-4,5,6,7-tetraol (pH 5.2, 37°C); 0.0036 mM for (3aRS,4SR,5SR,6SR,7RS,7aRS)-4-(benzyloxy)-2-(octylimino)-octahydrobenzo[d]oxazole-5,6,7-triol (pH 5.2, 37°C); 0.0048 mM for (3aR,4S,5R,6S,7R,7aR)-3-nonyl-2-(nonylimino)-octahydrobenzo[d]oxazole-4,5,6,7-tetraol (pH 5.2, 37°C); 0.0088 mM for (3aR,4S,5S,6S,7R,7aR)-4-(benzyloxy)-2-(nonylimino)-octahydrobenzo[d]oxazole-5,6,7-triol (pH 5.2, 37°C); 0.0111 mM for (3aRS,4SR,5RS,6SR,7RS,7aRS)- 2-(hexylimino)-octahydrobenzo[d]oxazole-4,5,6,7-tetraol (pH 5.2, 37°C); 0.0125 mM for (3aS,4S,5R,6S,7R,7aR)-3-nonyl-2-(nonylimino)-octahydrobenzo[d]oxazole-4,5,6,7-tetraol (pH 5.2, 37°C); 0.0259 mM for (3aRS,4SR,5SR,6SR,7RS,7aRS)-4-(benzyloxy)-2-(hexylimino)-octahydrobenzo[d]oxazole-5,6,7-triol (pH 5.2, 37°C)
IC50: 0.000004 mM for (3aR,4S,5R,6R,7S,7aS)-2-(nonylimino)-octahydro-1H-benzo[d]imidazole-4,5,6,7-tetraol (pH 7.0, 37°C); 0.000005 mM for (3aS,4S,5R,6S,7R,7aS)-2-(nonylimino)-octahydrobenzo[d]oxazole-4,5,6,7-tetraol (pH 7.0, 37°C); 0.000008 mM for (3aSR,4SR,5RS,6SR,7RS,7aSR)-2-(nonylimino)-octahydrobenzo[d]oxazole-4,5,6,7-tetraol (pH 7.0, 37°C); 0.000008 mM for (3aS,4S,5R,6S,7R,7aS)-2-(nonylimino)-octahydrobenzo[d]oxazole-4,5,6,7-tetraol (pH 5.2, 37°C); 0.000009 mM for (3aSR,4SR,5RS,6SR,7RS,7aSR)-2-(nonylimino)-octahydrobenzo[d]oxazole-4,5,6,7-tetraol (pH 5.2, 37°C); 0.00001 mM for (3aR,4S,5R,6R,7S,7aS)-2-(3-phenylpropylimino)-octahydro-1H-benzo[d]imidazole-4,5,6,7-tetraol (pH 7.0, 37°C); 0.00001 mM for (3aSR,4SR,5RS,6SR,7RS,7aSR)-2-(octylimino)-octahydrobenzo[d]oxazole-4,5,6,7-tetraol (pH 7.0, 37°C); 0.00001 mM for (3aR,4S,5R,6R,7S,7aS)-2-(nonylimino)-octahydro-1H-benzo[d]imidazole-4,5,6,7-tetraol (pH 5.2, 37°C); 0.00002 mM for (3aS,4S,5R,6S,7R,7aR)-2-(nonylimino)-octahydrobenzo[d]oxazole-4,5,6,7-tetraol (pH 7.0, 37°C); 0.00004 mM for (3aSR,4SR,5RS,6SR,7RS,7aRS)-2-(nonylimino)-octahydrobenzo[d]oxazole-4,5,6,7-tetraol (pH 7.0, 37°C); 0.00004 mM for (3aSR,4SR,5RS,6SR,7RS,7aSR)-2-(hexylimino)-octahydrobenzo[d]oxazole-4,5,6,7-tetraol (pH 7.0, 37°C); 0.00004 mM for (3aR,4S,5R,6R,7S,7aS)-2-(3-phenylpropylimino)-octahydro-1H-benzo[d]imidazole-4,5,6,7-tetraol (pH 5.2, 37°C); 0.00008 mM for (3aSR,4SR,5RS,6SR,7RS,7aRS)-2-(octylimino)-octahydrobenzo[d]oxazole-4,5,6,7-tetraol (pH 7.0, 37°C); 0.0001 mM for (3aSR,4SR,5RS,6SR,7RS,7aSR)-2-(hexylimino)-octahydrobenzo[d]oxazole-4,5,6,7-tetraol (pH 5.2, 37°C); 0.00012 mM for (3aS,4S,5R,6S,7R,7aR)-2-(nonylimino)-octahydrobenzo[d]oxazole-4,5,6,7-tetraol (pH 5.2, 37°C); 0.00019 mM for (3aRS,4SR,5RS,6SR,7RS,7aRS)- 2-(nonylimino)-octahydrobenzo[d]oxazole-4,5,6,7-tetraol (pH 7.0, 37°C); 0.0002 mM for (3aSR,4SR,5RS,6SR,7RS,7aSR)-2-(octylimino)-octahydrobenzo[d]oxazole-4,5,6,7-tetraol (pH 5.2, 37°C); 0.00022 mM for (3aSR,4SR,5RS,6SR,7RS,7aRS)-2-(nonylimino)-octahydrobenzo[d]oxazole-4,5,6,7-tetraol (pH 5.2, 37°C); 0.0003 mM for N-nonyl-deoxynojirimycin (pH 7.0, 37°C); 0.00032 mM for (3aR,4S,5R,6S,7R,7aS)-2-(nonylimino)-octahydrobenzo[d]oxazole-4,5,6,7-tetraol (pH 7.0, 37°C); 0.00035 mM for (3aS,4S,5S,6S,7R,7aS)-4-(benzyloxy)-2-(nonylimino)-octahydrobenzo[d]oxazole-5,6,7-triol (pH 5.2, 37°C); 0.00054 mM for (3aRS,4SR,5RS,6SR,7RS,7aRS)- 2-(octylimino)-octahydrobenzo[d]oxazole-4,5,6,7-tetraol (pH 7.0, 37°C); 0.0006 mM for (3aRS,4SR,5RS,6SR,7RS,7aSR)-2-(nonylimino)-octahydrobenzo[d]oxazole-4,5,6,7-tetraol (pH 7.0, 37°C); 0.0006 mM for (3aSR,4SR,5RS,6SR,7RS,7aRS)-2-(octylimino)-octahydrobenzo[d]oxazole-4,5,6,7-tetraol (pH 5.2, 37°C); 0.00066 mM for N-nonyl-deoxynojirimycin (pH 5.2, 37°C); 0.00071 mM for (3aRS,4SR,5RS,6SR,7RS,7aRS)- 2-(nonylimino)-octahydrobenzo[d]oxazole-4,5,6,7-tetraol (pH 5.2, 37°C); 0.00074 mM for (3aSR,4SR,5SR,6SR,7RS,7aSR)-4-(benzyloxy)-2-(octylimino)-octahydrobenzo[d]oxazole-5,6,7-triol (pH 5.2, 37°C); 0.0012 mM for (3aR,4S,5R,6S,7R,7aR)-3-nonyl-2-(nonylimino)-octahydrobenzo[d]oxazole-4,5,6,7-tetraol (pH 7.0, 37°C); 0.0013 mM for (3aRS,4SR,5SR,6SR,7RS,7aRS)-4-(benzyloxy)-2-(nonylimino)-octahydrobenzo[d]oxazole-5,6,7-triol (pH 5.2, 37°C); 0.0016 mM for (3aSR,4SR,5RS,6SR,7RS,7aRS)-2-(hexylimino)-octahydrobenzo[d]oxazole-4,5,6,7-tetraol (pH 7.0, 37°C); 0.0017 mM for (3aR,4S,5R,6S,7R,7aR)-2-(nonylimino)-octahydrobenzo[d]oxazole-4,5,6,7-tetraol (pH 7.0, 37°C); 0.0017 mM for (3aSR,4SR,5SR,6SR,7RS,7aSR)-4-(benzyloxy)-2-(nonylimino)-octahydrobenzo[d]oxazole-5,6,7-triol (pH 5.2, 37°C); 0.0019 mM for (3aR,4S,5R,6S,7R,7aS)-2-(nonylimino)-octahydrobenzo[d]oxazole-4,5,6,7-tetraol (pH 5.2, 37°C); 0.0024 mM for (3aS,4S,5R,6S,7R,7aS)-3-nonyl-2-(nonylimino)-octahydrobenzo[d]oxazole-4,5,6,7-tetraol (pH 7.0, 37°C); 0.0025 mM for (3aRS,4SR,5RS,6SR,7RS,7aRS)- 2-(octylimino)-octahydrobenzo[d]oxazole-4,5,6,7-tetraol (pH 5.2, 37°C); 0.0029 mM for (3aRS,4SR,5RS,6SR,7RS,7aSR)-2-(nonylimino)-octahydrobenzo[d]oxazole-4,5,6,7-tetraol (pH 5.2, 37°C)
IC50: 0.0039 mM for (3aSR,4SR,5SR,6SR,7RS,7aSR)-4-(benzyloxy)-2-(hexylimino)-octahydrobenzo[d]oxazole-5,6,7-triol (pH 5.2, 37°C); 0.0044 mM for (3aRS,4SR,5RS,6SR,7RS,7aRS)- 2-(hexylimino)-octahydrobenzo[d]oxazole-4,5,6,7-tetraol (pH 7.0, 37°C); 0.0056 mM for (3aS,4S,5R,6S,7R,7aR)-3-nonyl-2-(nonylimino)-octahydrobenzo[d]oxazole-4,5,6,7-tetraol (pH 7.0, 37°C); 0.006 mM for (3aR,4S,5R,6S,7R,7aR)-2-(nonylimino)-octahydrobenzo[d]oxazole-4,5,6,7-tetraol (pH 5.2, 37°C); 0.0064 mM for (3aSR,4SR,5RS,6SR,7RS,7aRS)-2-(hexylimino)-octahydrobenzo[d]oxazole-4,5,6,7-tetraol (pH 5.2, 37°C); 0.0064 mM for (3aRS,4SR,5SR,6SR,7RS,7aRS)-4-(benzyloxy)-2-(octylimino)-octahydrobenzo[d]oxazole-5,6,7-triol (pH 5.2, 37°C); 0.0068 mM for (3aS,4S,5R,6S,7R,7aS)-3-nonyl-2-(nonylimino)-octahydrobenzo[d]oxazole-4,5,6,7-tetraol (pH 5.2, 37°C); 0.0104 mM for (3aR,4S,5R,6S,7R,7aR)-3-nonyl-2-(nonylimino)-octahydrobenzo[d]oxazole-4,5,6,7-tetraol (pH 5.2, 37°C); 0.0111 mM for (3aS,4S,5R,6S,7R,7aR)-3-nonyl-2-(nonylimino)-octahydrobenzo[d]oxazole-4,5,6,7-tetraol (pH 5.2, 37°C); 0.0129 mM for (3aRS,4SR,5RS,6SR,7RS,7aRS)- 2-(hexylimino)-octahydrobenzo[d]oxazole-4,5,6,7-tetraol (pH 5.2, 37°C); 0.0173 mM for (3aR,4S,5S,6S,7R,7aR)-4-(benzyloxy)-2-(nonylimino)-octahydrobenzo[d]oxazole-5,6,7-triol (pH 5.2, 37°C); 0.0567 mM for (3aR,4S,5R,6S,7R,7aS)-3-nonyl-2-(nonylimino)-octahydrobenzo[d]oxazole-4,5,6,7-tetraol (pH 7.0, 37°C); 0.0644 mM for (3aRS,4SR,5SR,6SR,7RS,7aRS)-4-(benzyloxy)-2-(hexylimino)-octahydrobenzo[d]oxazole-5,6,7-triol (pH 5.2, 37°C); 0.157 mM for (3aR,4S,5S,6S,7R,7aR)-4-(benzyloxy)-3-nonyl-2-(nonylimino)-octahydrobenzo[d]oxazole-5,6,7-triol (pH 5.2, 37°C); 0.16 mM for (3aR,4S,5R,6S,7R,7aS)-3-nonyl-2-(nonylimino)-octahydrobenzo[d]oxazole-4,5,6,7-tetraol (pH 5.2, 37°C)
Source tissue: fibroblast (wild-type); lymphoblast (derived from Gaucher patients homozygous for N370S (non-neuronophatic form) or L444P (neuronophatic form))
pH optimum: 5.2 (assay at); 7 (assay at)
Temperature optimum: 37 °C (assay at)
Names used: beta-glucocerebrosidase; Cerezyme; Gcase; Imiglucerase

Horowitz, M.; Pasmanik-Chor, M.; Ron, I.; Kolodny, E.H. The enigma of the E326K mutation in acid beta-glucocerebrosidase (2011), Mol. Genet. Metab., 104, 35-38.
Organisms: Homo sapiens
Substrates and products: 4-methylumbelliferyl-beta-D-glucopyranoside + H2O -> methylumbelliferone + beta-D-glucose
Variants: D140H (mean activity of mutant compared to wild-type: 67.7%); D140H/E326K (mean activity of mutant compared to wild-type: 22.2%); E326K (Gaucher disease causing mutation in human. Mean activity of mutant compared to wild-type: 38.7%. Considering the biochemical data together with the patients' data: E326K is a very mild mutation and, therefore, does not appear as a single mutation on a Gaucher disease allele. It further depresses the enzymatic activity of any other GBA mutation with which it appears in cis); N370S (mean activity of mutant compared to wild-type: 17.7%)
Names used: beta-glucocerebrosidase; GBA

Brumshtein, B.; Aguilar-Moncayo, M.; Benito, J.M.; Garcia Fernandez, J.M.; Silman, I.; Shaaltiel, Y.; Aviezer, D.; Sussman, J.L.; Futerman, A.H.; Ortiz Mellet, C. Cyclodextrin-mediated crystallization of acid beta-glucosidase in complex with amphiphilic bicyclic nojirimycin analogues (2011), Org. Biomol. Chem., 9, 4160-4167.
Organisms: Homo sapiens
Substrates and products: glucosylceramide + H2O -> beta-D-glucose + ceramide
Inhibitors (-): 5-N,6-O-[N'-(n-octyl)iminomethylidene]nojirimycin (potent inhibitor); 5-N,6-S-[N'-(n-octyl)iminomethylidene]-6-thionojirimycin (potent inhibitor); 6-amino-6-deoxy-5-N,6-N-[N'-(n-octyl)iminomethylidene]nojirimycin; isofagomine is not specific for the enzyme
Function: malfunction (mutations in the gene encoding for acid beta-glucosidase result in Gaucher disease)
Localisation: lysosome
Crystal structure: in complex beta-cyclodextrin and either 5-N,6-O-[N'-(n-octyl)iminomethylidene]nojirimycin or 5-N,6-S-[N'-(n-octyl)iminomethylidene]-6-thionojirimycin, microbatch under oil method, using 0.2 M (NH4)2SO4, 0.1 M Tris pH 6.5, and 25% (w/v) PEG3350
Names used: acid beta-glucosidase; beta-glucocerebrosidase; GlcCerase

Bobst, C.E.; Thomas, J.J.; Salinas, P.A.; Savickas, P.; Kaltashov, I.A. Impact of oxidation on protein therapeutics: conformational dynamics of intact and oxidized acid-beta-glucocerebrosidase at near-physiological pH (2010), Protein Sci., 19, 2366-2378.
Organisms: Homo sapiens
Substrates and products: 4-nitrophenyl beta-D-glucopyranoside + H2O -> 4-nitrophenol + D-glucopyranose
pH optimum: 5
Temperature optimum: 37 °C (assay at)
Oxidation stability: forced oxidation of GCase that results in a 40-60% reduction in in vitro biological activity affects the stability of some key structural elements within the catalytic site. These changes in dynamics occur on a longer time scale that is irrelevant for catalysis, effectively ruling out loss of structure in the catalytic site as a major factor contributing to the reduction of the catalytic activity. Oxidation also leads to noticeable destabilization of conformation in remote protein segments on a much larger scale, which is likely to increase the aggregation propensity of GCase and affect its bioavailability
Cloning: gene-activated GCase is produced in an immortalized human cell line (HT-1080) utilizing targeted recombination with a promoter that activates the endogenous GCase in the presence of the mannosidase I inhibitor kifunensine, which results in a molecule with predominantly high-mannose-type glycans
Names used: beta-glucocerebrosidase; Gcase

Tekoah, Y.; Tzaban, S.; Kizhner, T.; Hainrichson, M.; Gantman, A.; Golembo, M.; Aviezer, D.; Shaaltiel, Y. Glycosylation and functionality of recombinant beta-glucocerebrosidase from various production systems (2013), Biosci. Rep., 33, e00071.
Organisms: Homo sapiens
Natural substrates and products: glucocerebroside + H2O -> ceramide + D-glucose
Substrates and products: 4-methylumbelliferyl beta-D-glucopyranoside + H2O -> 4-methylumbelliferone + beta-D-glucopyranose; 4-nitrophenyl beta-D-glucopyranoside + H2O -> 4-nitrophenol + D-glucopyranose; glucosylceramide + H2O -> beta-D-glucose + ceramide
KM: 0.233 mM for glucosylceramide (taliglucerase alfa, at pH 5.5 and 37°C); 0.234 mM for glucosylceramide (imiglucerase, at pH 5.5 and 37°C); 0.247 mM for glucosylceramide (velaglucerase alfa, at pH 5.5 and 37°C); 1.06 mM for 4-methylumbelliferyl beta-D-glucopyranoside (taliglucerase alfa, at pH 5.5 and 37°C); 1.107 mM for 4-methylumbelliferyl beta-D-glucopyranoside (velaglucerase alfa, at pH 5.5 and 37°C); 1.127 mM for 4-methylumbelliferyl beta-D-glucopyranoside (imiglucerase, at pH 5.5 and 37°C); 2.331 mM for 4-nitrophenyl beta-D-glucopyranoside (velaglucerase alfa, at pH 5.5 and 37°C); 2.415 mM for 4-nitrophenyl beta-D-glucopyranoside (imiglucerase, at pH 5.5 and 37°C); 2.592 mM for 4-nitrophenyl beta-D-glucopyranoside (taliglucerase alfa, at pH 5.5 and 37°C)
Post-translational modification: glycoprotein
Names used: beta-glucocerebrosidase; Imiglucerase; taliglucerase alfa; velaglucerase alfa

Patnaik, S.; Zheng, W.; Choi, J.H.; Motabar, O.; Southall, N.; Westbroek, W.; Lea, W.A.; Velayati, A.; Goldin, E.; Sidransky, E.; Leister, W.; Marugan, J.J. Discovery, structure-activity relationship, and biological evaluation of non-inhibitory small molecule chaperones of glucocerebrosidase (2012), J. Med. Chem., 55, 5734-5748.
Organisms: Homo sapiens
Natural substrates and products: glucosylceramide + H2O -> beta-D-glucose + ceramide
Substrates and products: 4-methylumbelliferyl beta-D-glucopyranoside + H2O -> 4-methylumbelliferone + beta-D-glucopyranose
Inhibitors (-): 1-[3-[(5-bromopyridin-2-yl)(3,4-dichlorobenzyl)amino]propyl]-3-[3-(1H-imidazol-4-yl)propyl]thiourea; 2-([4-[(5-chloro-2-methoxyphenyl)amino]-6-(pyrrolidin-1-yl)-1,3,5-triazin-2-yl]amino)ethanol; 4-[4-(naphthalen-2-ylsulfonyl)piperazin-1-yl]-2-(thiophen-2-yl)quinazoline; isofagomine; miglustat; N-(5-ethyl-1,3,4-thiadiazol-2-yl)-4-[(phenylsulfonyl)amino]benzamide; N-nonyldeoxynojirimycin; N-[2-(3,6-dihydropyridin-1(2H)-yl)-4-methylquinolin-6-yl]cyclohexanecarboxamide
IC50: 0.00003 mM for N-[2-(3,6-dihydropyridin-1(2H)-yl)-4-methylquinolin-6-yl]cyclohexanecarboxamide (pH 5.9, at 22°C); 0.0001 mM for N-(5-ethyl-1,3,4-thiadiazol-2-yl)-4-[(phenylsulfonyl)amino]benzamide (pH 5.9, at 22°C); 0.0004 mM for 2-([4-[(5-chloro-2-methoxyphenyl)amino]-6-(pyrrolidin-1-yl)-1,3,5-triazin-2-yl]amino)ethanol (pH 5.9, at 22°C); 0.00071 mM for 1-[3-[(5-bromopyridin-2-yl)(3,4-dichlorobenzyl)amino]propyl]-3-[3-(1H-imidazol-4-yl)propyl]thiourea (pH 5.9, at 22°C); 0.0089 mM for 4-[4-(naphthalen-2-ylsulfonyl)piperazin-1-yl]-2-(thiophen-2-yl)quinazoline (pH 5.9, at 22°C)
Localisation: lysosome
Variants: L444P (the mutant shows strongly reduced activity); N370S (the mutant shows reduced activity)
Names used: Cerezyme; Gcase; glucocerebrosidase; Imiglucerase

Ghisaidoobe, A.T.; van den Berg, R.J.; Butt, S.S.; Strijland, A.; Donker-Koopman, W.E.; Scheij, S.; van den Nieuwendijk, A.M.; Koomen, G.J.; van Loevezijn, A.; Leemhuis, M.; Wennekes, T.; van der Stelt, M.; van der Marel, G.A.; van Boeckel, C.A.; Aerts, J.M.; Overkleeft, H.S. Identification and development of biphenyl substituted iminosugars as improved dual glucosylceramide synthase/neutral glucosylceramidase inhibitors (2014), J. Med. Chem., 57, 9096-9104.
Organisms: Homo sapiens
Protein: GBA1 (P04062), GBA2 (Q9HCG7)
Substrates and products: glucosylceramide + H2O -> beta-D-glucose + ceramide
Inhibitors (-): (2R,3R,4R,5S)-1-(5-[[3',5'-bis(trifluoromethyl)biphenyl-4-yl]methoxy]pentyl)-2-(hydroxymethyl)piperidine-3,4,5-triol; (2R,3R,4R,5S)-1-(5-[[4-(1,3-benzodioxol-5-yl)benzyl]oxy]pentyl)-2-(hydroxymethyl)piperidine-3,4,5-triol; (2R,3R,4R,5S)-1-(5-[[4-(2,3-dihydro-1,4-benzodioxin-6-yl)benzyl]oxy]pentyl)-2-(hydroxymethyl)piperidine-3,4,5-triol; (2R,3R,4R,5S)-1-(5-[[4-(2-fluoropyridin-4-yl)benzyl]oxy]pentyl)-2-(hydroxymethyl)piperidine-3,4,5-triol; (2R,3R,4R,5S)-1-(5-[[4-(3,4-dihydro-2H-1,5-benzodioxepin-7-yl)benzyl]oxy]pentyl)-2-(hydroxymethyl)piperidine-3,4,5-triol; (2R,3R,4R,5S)-1-(5-[[4-(6-fluoropyridin-3-yl)benzyl]oxy]pentyl)-2-(hydroxymethyl)piperidine-3,4,5-triol; (2R,3R,4R,5S)-1-[5-(benzyloxy)pentyl]-2-(hydroxymethyl)piperidine-3,4,5-triol; (2R,3R,4R,5S)-1-[5-(biphenyl-2-ylmethoxy)pentyl]-2-(hydroxymethyl)piperidine-3,4,5-triol; (2R,3R,4R,5S)-1-[5-(biphenyl-3-ylmethoxy)pentyl]-2-(hydroxymethyl)piperidine-3,4,5-triol; (2R,3R,4R,5S)-1-[5-(biphenyl-4-ylmethoxy)-2,2-difluoropentyl]-2-(hydroxymethyl)piperidine-3,4,5-triol; (2R,3R,4R,5S)-1-[5-(biphenyl-4-ylmethoxy)-4,4-difluoropentyl]-2-(hydroxymethyl)piperidine-3,4,5-triol; (2R,3R,4R,5S)-1-[5-(biphenyl-4-ylmethoxy)pentyl]-2-(hydroxymethyl)piperidine-3,4,5-triol; (2R,3R,4R,5S)-1-[5-(cyclohexylmethoxy)pentyl]-2-(hydroxymethyl)piperidine-3,4,5-triol; (2R,3R,4R,5S)-1-[5-(hexyloxy)pentyl]-2-(hydroxymethyl)piperidine-3,4,5-triol; (2R,3R,4R,5S)-1-[5-[(1R)-1-(biphenyl-4-yl)ethoxy]pentyl]-2-(hydroxymethyl)piperidine-3,4,5-triol; (2R,3R,4R,5S)-1-[5-[(1S)-1-(biphenyl-4-yl)ethoxy]pentyl]-2-(hydroxymethyl)piperidine-3,4,5-triol; (2R,3R,4R,5S)-1-[5-[(2'-fluorobiphenyl-4-yl)methoxy]pentyl]-2-(hydroxymethyl)piperidine-3,4,5-triol; (2R,3R,4R,5S)-1-[5-[(2-fluorobiphenyl-4-yl)methoxy]pentyl]-2-(hydroxymethyl)piperidine-3,4,5-triol; (2R,3R,4R,5S)-1-[5-[(3'-fluorobiphenyl-4-yl)methoxy]pentyl]-2-(hydroxymethyl)piperidine-3,4,5-triol; (2R,3R,4R,5S)-1-[5-[(3-fluorobiphenyl-4-yl)methoxy]pentyl]-2-(hydroxymethyl)piperidine-3,4,5-triol; (2R,3R,4R,5S)-1-[5-[(3beta,17alpha,20S)-cholestan-3-yloxy]pentyl]-2-(hydroxymethyl)piperidine-3,4,5-triol; (2R,3R,4R,5S)-1-[5-[(4'-chlorobiphenyl-4-yl)methoxy]pentyl]-2-(hydroxymethyl)piperidine-3,4,5-triol; (2R,3R,4R,5S)-1-[5-[(4'-fluorobiphenyl-4-yl)methoxy]pentyl]-2-(hydroxymethyl)piperidine-3,4,5-triol; (2R,3R,4R,5S)-2-(hydroxymethyl)-1-(5-[[(2E,6E)-3,7,11-trimethyldodeca-2,6,10-trien-1-yl]oxy]pentyl)piperidine-3,4,5-triol; (2R,3R,4R,5S)-2-(hydroxymethyl)-1-(5-[[2-(trifluoromethyl)biphenyl-4-yl]methoxy]pentyl)piperidine-3,4,5-triol; (2R,3R,4R,5S)-2-(hydroxymethyl)-1-(5-[[3-(trifluoromethyl)biphenyl-4-yl]methoxy]pentyl)piperidine-3,4,5-triol; (2R,3R,4R,5S)-2-(hydroxymethyl)-1-(5-[[4'-(trifluoromethyl)biphenyl-4-yl]methoxy]pentyl)piperidine-3,4,5-triol; (2R,3R,4R,5S)-2-(hydroxymethyl)-1-(5-[[4-(pyridin-3-yl)benzyl]oxy]pentyl)piperidine-3,4,5-triol; (2R,3R,4R,5S)-2-(hydroxymethyl)-1-(5-[[4-(pyridin-4-yl)benzyl]oxy]pentyl)piperidine-3,4,5-triol; (2R,3R,4R,5S)-2-(hydroxymethyl)-1-(5-[[4-(pyrimidin-5-yl)benzyl]oxy]pentyl)piperidine-3,4,5-triol; (2R,3R,4R,5S)-2-(hydroxymethyl)-1-[5-(4,6,8a,10c-tetrahydropyren-1-ylmethoxy)pentyl]piperidine-3,4,5-triol; (2R,3R,4R,5S)-2-(hydroxymethyl)-1-[5-(naphthalen-2-ylmethoxy)pentyl]piperidine-3,4,5-triol; (2R,3R,4R,5S)-2-(hydroxymethyl)-1-[5-(phenanthren-9-ylmethoxy)pentyl]piperidine-3,4,5-triol; (2R,3R,4R,5S)-2-(hydroxymethyl)-1-[5-[(2'-methoxybiphenyl-4-yl)methoxy]pentyl]piperidine-3,4,5-triol; (2R,3R,4R,5S)-2-(hydroxymethyl)-1-[5-[(2'-methylbiphenyl-4-yl)methoxy]pentyl]piperidine-3,4,5-triol; (2R,3R,4R,5S)-2-(hydroxymethyl)-1-[5-[(3'-methoxybiphenyl-4-yl)methoxy]pentyl]piperidine-3,4,5-triol; (2R,3R,4R,5S)-2-(hydroxymethyl)-1-[5-[(3'-methylbiphenyl-4-yl)methoxy]pentyl]piperidine-3,4,5-triol; (2R,3R,4R,5S)-2-(hydroxymethyl)-1-[5-[(4'-methoxybiphenyl-4-yl)methoxy]pentyl]piperidine-3,4,5-triol; (2R,3R,4R,5S)-2-(hydroxymethyl)-1-[5-[(4'-methylbiphenyl-4-yl)methoxy]pentyl]piperidine-3,4,5-triol; (2R,3R,4R,5S)-2-(hydroxymethyl)-1-[5-[(5-phenylpyridin-2-yl)methoxy]pentyl]piperidine-3,4,5-triol